Pathway figure: The signaling pathway through which MIF increases vascular permeability
Paper: Macrophage migration inhibitory factor induces vascular leakage via autophagy. Hong-Ru Chen, et al. Biol Open. 2015 Feb 15;4(2):244-252. PMC4365493, F8
Text mining of the figure suggests these Homo sapiens genes: MIF, CD74, CD44, CXCR2, CXCR4, CDH5, MTOR, ATG5

Caption: Extracellular MIF binds to the cell surface receptor complex, which consists of CXCR2/CXCR4 and CD74. CD74 interacts with CD44, which mediates signal transduction through MAPK/ERK. ERK has been reported to repress the mTOR complex via the PI3K/Akt pathway to induce the formation of autophagosomes, which later fuse with lysosomes to become autophagolysosomes and degrade proteins. Both MIF-induced junction protein translocation and degradation could increase vascular permeability.
